6-(bromomethylene)tetrahydro-3-(1-naphthaleneyl)-2H-pyran-2-one
Oryctolagus cuniculus, Comparative Toxicogenomics Database, MeSH C068314

6-(bromomethylene)tetrahydro-3-(1-naphthaleneyl)-2H-pyran-2-one results in decreased activity of protein:
- PNPLA8 (PMID 15153555)
